Regulon: C0293 regulon
Species: Escherichia coli K-12 MG1655
Database: RegulonDB 14.5
Encoded by: C0293
Also called: C0293
Regulator type: small RNA
Targets: 3 genes (0 activated, 3 repressed, 0 both)
Sequences: binding site in capitals, flanks in lower case

Regulated transcription units and genes:
- hcaR-iroK: iroK, protein IroK; hcaR, DNA-binding transcriptional dual regulator HcaR
    repressor, site aacaaggggaAGGTGATggaactacgg at -2.0 from the first gene; strong evidence (inferred from expression pattern; site mutation). PMID 32061118
- fadR: fadR, DNA-binding transcriptional dual regulator FadR
    repressor, site aggcgcaaagCCCGGCGGGTTTCGCGGAAGAGTacattattga at 31.0 from the first gene; strong evidence (inferred from expression pattern; site mutation). PMID 32061118
